Transcription factor IIIB 50 kDa subunit (gene BRF2, UniProt Q29S07, BMDBP02367)

Organism: Bos taurus
Type: enzyme
General function: Translation, ribosomal structure and biogenesis
Specific function: General activator of RNA polymerase III transcription. Factor exclusively required for RNA polymerase III transcription of genes with promoter elements upstream of the initiation sites. Contributes to the regulation of gene expression; functions as activator in the absence of oxidative stress. Down-regulates expression of target genes in response to oxidative stress. Overexpression protects cells against apoptosis in response to oxidative stress.

Associated metabolites
Zinc